A mathematical model


Rules and equations
- d(v)/dt = 1000 * v_DOT
- d(n)/dt = 1000 * n_DOT
- d(ki)/dt = 1000 * ki_DOT
- d(cli)/dt = 1000 * cli_DOT
- A_N = 0.01 * (v + 34) / (1 - exp((-0.1) * (v + 34)))
- B_N = 0.125 * exp((-(v + 44)) / 80)
- A_M = 0.1 * (v + 30) / (1 - exp((-0.1) * (v + 30)))
- B_M = 4 * exp((-(v + 55)) / 18)
- m = A_M / (A_M + B_M)
- h = 1 - 1 / (1 + exp((-6.5) * (n - 0.35)))
- nai = nai0 + ki0 - ki - cli0 + cli
- nae = (nai0 * vol_i + nae0 * vol_e - nai * vol_i) / vol_e
- cle = (cli0 * vol_i + cle0 * vol_e - cli * vol_i) / vol_e
- ke = (ki0 * vol_i + ke0 * vol_e - ki * vol_i) / vol_e + dk
- EK = 26.64 * log10(ke / ki)
- ENA = 26.64 * log10(nae / nai)
- ECL = (-26.64) * log10(cle / cli)
- I_NA_L = G_NA_L * (v - ENA)
- I_NA_G = G_NA_G * m^3 * h * (v - ENA)
- I_K_L = G_K_L * (v - EK)
- I_K_G = G_K_G * n^4 * (v - EK)
- I_CL_L = G_CL_L * (v - ECL)
- IPUMP = MAX_PUMP / (1 + exp((NA_PUMP - nai) / 3)) / (1 + exp(K_PUMP - ke))
- I_NA = I_NA_L + I_NA_G + 3 * IPUMP
- I_K = I_K_L + I_K_G - 2 * IPUMP
- v_DOT = (-1) / C * (I_NA + I_K + I_CL_L)
- n_DOT = PHI * (A_N * (1 - n) - B_N * n)
- ki_DOT = (-1) / vol_i * CONV * I_K
- cli_DOT = 1 / vol_i * CONV * I_CL_L
- _nai = nai
- _nae = nae
- _cle = cle
- _ke = ke
- _EK = EK
- _ENA = ENA
- _ECL = ECL
- _I_NA_L = I_NA_L
- _I_NA_G = I_NA_G
- _I_K_L = I_K_L
- _I_K_G = I_K_G
- _I_CL_L = I_CL_L
- _IPUMP = IPUMP
- _I_NA = I_NA
- _I_K = I_K

Functions
- max(x, y) = {x if x > y; otherwise y}
- min(x, y) = {x if x < y; otherwise y}
- heav(x) = {0 if x < 0; 0.5 if x = 0; 1 if x > 0}

Parameters
v = -67.1933; n = 0.0694108; ki = 129.258; cli = 9.90024; dk = 0; vol_i = 2.16; vol_e = 0.72; nai0 = 25.2315; ki0 = 129.258; cli0 = 9.90024; nae0 = 125.306; ke0 = 4
cle0 = 123.272; G_NA_L = 0.0175; G_NA_G = 100; G_K_L = 0.05; G_K_G = 40; G_CL_L = 0.02; MAX_PUMP = 6.8; NA_PUMP = 25; K_PUMP = 5.5; C = 1; CONV = 9.55589e-05; PHI = 3

This is spreading-depression-bistable-cont.ode (SBML model, repository matthiaskoenig/sbmlutils).



XPP model
This model was converted from XPP ode format to SBML using sbmlutils-0.1.5a6.
######################################## # RATE EQUATIONS FOR 4D BISTABLE MODEL # ######################################## v' = 1000. * v_DOT n' = 1000. * n_DOT ki' = 1000. * ki_DOT cli' = 1000. * cli_DOT
#################################### # PHYSIOLOGICAL RESTING CONDITIONS # #################################### init v=-67.193253 init n=0.069410823 init ki=129.25764 init cli=9.900239
############################## # MAIN BIFURCATION PARAMETER # ############################## par dk=0.
########## # GATING # ########## A_N = 0.01 * (v + 34.0) / (1.0 - exp(-0.1 * (v + 34.0))) B_N = 0.125 * exp(-(v + 44.0) / 80.0) A_M = 0.1 * (v + 30.0) / (1.0 - exp(-0.1 * (v + 30.0))) B_M = 4.0 * exp(-(v + 55.0) / 18.0) m = A_M / (A_M + B_M) h = 1 - 1. / (1 + exp(-6.5*(n-0.35)))
###################### # ION CONCENTRATIONS # ###################### par vol_i=2.16 par vol_e=0.72 par nai0=25.231485 par ki0=129.25764 par cli0=9.900239 par nae0=125.30555 par ke0=4. par cle0=123.2716
nai = nai0 + ki0 - ki - cli0 + cli nae = (nai0 * vol_i + nae0 * vol_e - nai * vol_i) / vol_e cle = (cli0 * vol_i + cle0 * vol_e - cli * vol_i) / vol_e ke = (ki0 * vol_i + ke0 * vol_e - ki * vol_i) / vol_e + dk
##################### # NERNST POTENTIALS # ##################### EK = 26.64 * log(ke /ki) ENA = 26.64 * log(nae/nai) ECL =-26.64 * log(cle/cli)
##################### # TYPES OF CURRENTS # ##################### par G_NA_L=0.0175 par G_NA_G=100. par G_K_L=0.05 par G_K_G=40. par G_CL_L=0.02
par MAX_PUMP=6.8 par NA_PUMP=25 par K_PUMP=5.5
I_NA_L = G_NA_L * (v - ENA) I_NA_G = G_NA_G * m**3 * h * (v - ENA) I_K_L = G_K_L * (v - EK) I_K_G = G_K_G * n**4 * (v - EK) I_CL_L = G_CL_L * (v - ECL) IPUMP = MAX_PUMP / (1.0 + exp((NA_PUMP - nai)/3.)) / (1. + exp(K_PUMP - ke))
################# # FULL CURRENTS # ################# I_NA = I_NA_L + I_NA_G + 3. * IPUMP I_K = I_K_L + I_K_G - 2. * IPUMP
############################# # RATE FUNCTIONS FOR SOLVER # ############################# par C=1 par CONV=9.55589e-05 par PHI=3
v_DOT = -1. / C * (I_NA + I_K + I_CL_L) n_DOT = PHI * (A_N * (1 - n) - B_N * n) ki_DOT = -1. / vol_i * CONV * I_K cli_DOT = 1. / vol_i * CONV * I_CL_L
############### # AUXILIARIES # ############### aux _nai = nai aux _nae = nae aux _cle = cle aux _ke = ke
aux _EK = EK aux _ENA = ENA aux _ECL = ECL
aux _I_NA_L = I_NA_L aux _I_NA_G = I_NA_G aux _I_K_L = I_K_L aux _I_K_G = I_K_G aux _I_CL_L = I_CL_L aux _IPUMP = IPUMP
aux _I_NA = I_NA aux _I_K = I_K
######################## # INTEGRATION NUMERICS # ######################## @ meth=stiff @ dt=5e-2 @ maxstor=10000000, bounds=10000000 @ total=500 @ bell=0
################################ # AUTO CONTINUATION PARAMETERS # ################################ @ NTST=50, NMAX=900000, NPR=100000 @ DS=0.2, DSMIN=0.1, DSMAX=0.5 @ PARMIN=-100, PARMAX=100 @ AUTOXMIN=-100, AUTOXMAX=100, AUTOYMIN=-150, AUTOYMAX=50
################ # PLOT OPTIONS # ################ @ xhi=500 @ nplot=3, yp1=v, yp2=_EK, yp3=_ENA, ylo=-150, yhi=160
done
This file has been produced by sbmlutils.
Copyright © 2017 Matthias Koenig
Redistribution and use of any part of this model, with or without modification, are permitted provided that the following conditions are met:
Redistributions of this SBML file must retain the above copyright notice, this list of conditions and the following disclaimer.
Redistributions in a different form must reproduce the above copyright notice, this list of conditions and the following disclaimer in the documentation and/or other materials provided with the distribution.